Kinetic measurements of one enzymatic reaction
Bacillus cereus: phosphonoacetaldehyde hydrolase (EC 3.11.1.1).
  forward direction; rate law Michaelis-Menten; recombinant; pH 7.5, 25 °C; kcat 15 ± 1 s^-1, Km(2-Phosphonoacetaldehyde) 3.3e-05 ± 2e-06 M, concentration(unknown compound) 5e-07 to 5e-06 M, kcat/Km(2-Phosphonoacetaldehyde) 5e+05 M^-1 s^-1
Bacillus cereus: phosphonoacetaldehyde hydrolase (EC 3.11.1.1), phnX (O31156). Source: The crystal structure of bacillus cereus phosphonoacetaldehyde hydrolase: insight into catalysis of phosphorus bond cleavage and catalytic diversification within the HAD enzyme superfamily (PMID 10956028).
  forward direction; inhibited by Tungstate; cofactor Mg2+; rate law Competitive inhibition; recombinant; pH 7, 25 °C; concentration(2-Phosphonoacetaldehyde) 2.5e-05 to 0.0003 M, kcat 15 s^-1, Ki(Tungstate) 5e-05 M, concentration(Mg2+) 0.005 M, concentration(Tungstate) 0 to 0.0001 M, Km(2-Phosphonoacetaldehyde) 3.3e-05 M
Bacillus cereus: phosphonoacetaldehyde hydrolase (EC 3.11.1.1), phnX (O31156). Source: X-ray crystallographic and site-directed mutagenesis analysis of the mechanism of Schiff-base formation in phosphonoacetaldehyde hydrolase catalysis (PMID 14670958).
  forward direction; rate law Michaelis-Menten; recombinant; pH 7.5, 25 °C; concentration(unknown compound) 2e-08 to 2e-06 M, kcat/Km(2-Phosphonoacetaldehyde) 5e+05 M^-1 s^-1, kcat 15 ± 1 s^-1, concentration(2-Phosphonoacetaldehyde) 1.65e-05 to 0.00033 M, Km(2-Phosphonoacetaldehyde) 3.3e-05 ± 2e-06 M
  forward direction
  forward direction; inhibited by Vinyl sulfonate; rate law Competitive inhibition; recombinant; pH 7, 25 °C; Ki(Vinyl sulfonate) 0.00179 ± 3e-05 M, kcat/Km(2-Phosphonoacetaldehyde) 5e+05 M^-1 s^-1, concentration(2-Phosphonoacetaldehyde) 2.5e-05 to 0.0003 M, concentration(unknown compound) 2e-08 to 2e-06 M, Km(2-Phosphonoacetaldehyde) 3.3e-05 ± 2e-06 M, kcat 15 ± 1 s^-1, concentration(Vinyl sulfonate) 0 to 0.00716 M
Bacillus cereus: phosphonoacetaldehyde hydrolase (EC 3.11.1.1), phnX (O31156). Source: Analysis of the substrate specificity loop of the HAD superfamily cap domain (PMID 15005616).
  forward direction
  values for wildtype, pH 7.5, 25.0 °C: Km(2-Phosphonoacetaldehyde) 3.3e-05 M, kcat(2-Phosphonoacetaldehyde) 15 s^-1, kcat/Km(2-Phosphonoacetaldehyde) 5e+05 M^-1 s^-1
  values for mutant M49L, pH 7.5, 25.0 °C: Km(2-Phosphonoacetaldehyde) 0.0051 M, kcat(2-Phosphonoacetaldehyde) 0.148 s^-1, kcat/Km(2-Phosphonoacetaldehyde) 29 M^-1 s^-1
  values for mutant G50A, pH 7.5, 25.0 °C: Km(2-Phosphonoacetaldehyde) 0.011 M, kcat(2-Phosphonoacetaldehyde) 0.43 s^-1, kcat/Km(2-Phosphonoacetaldehyde) 39 M^-1 s^-1
  values for mutant H56Q, pH 7.5, 25.0 °C: Km(2-Phosphonoacetaldehyde) 0.000175 M, kcat(2-Phosphonoacetaldehyde) 0.36 s^-1, kcat/Km(2-Phosphonoacetaldehyde) 2100 M^-1 s^-1

Reaction: H2O + 2-Phosphonoacetaldehyde <-> Phosphate + Acetaldehyde (SABIO-RK)
Pathways: Metabolic pathways; Microbial metabolism in diverse environments; Phosphonate and phosphinate metabolism
KEGG Reaction: R00747
MetaNetX Reaction: MNXR102340
Rhea Reaction: 18905
MetaCyc Reaction: PHOSPHONOACETALDEHYDE-HYDROLASE-RXN